IFNA7 (Homo sapiens): relations recorded in Comparative Toxicogenomics Database
Pathway Commons computed the links between genes from records about chemicals. Many just mean that two genes share a chemical or a treatment in the cited papers.

IFNA7 has its state changed by CXCL8 [PMID 25435355, 28238931]; HSPA1A [PMID 25435355, 31730894].
IFNA7 is affected by aflatoxin B1 [PMID 27153756]; benzo[a]pyrene [PMID 25435355]; sarin [PMID 19522546].